Chalcones
Mus musculus, Comparative Toxicogenomics Database, MeSH D047188

Interactions in context:
- Chalcones inhibits the reaction [Lipopolysaccharides results in increased expression of TNF] (PMID 18720166)
